Complex: SHP-NR5A2 complex
Species: Homo sapiens
Database: CORUM
Functions: negative regulation of DNA-templated transcription
Purification: two hybrid; pull down
Reference: PMID 11030331

Subunits (2):
- NR0B2 (nuclear receptor subfamily 0 group B member 2): Nuclear receptor subfamily 0 group B member 2
- NR5A2 (nuclear receptor subfamily 5 group A member 2): Nuclear receptor subfamily 5 group A member 2
